Pathway: UDP-N-acetyl-alpha-D-glucosamine biosynthesis
Organism: Campylobacter concisus (strain 13826)

Class: Nucleotide-sugar biosynthesis

Sub-pathway: N-acetyl-alpha-D-glucosamine 1-phosphate from alpha-D-glucosamine 6-phosphate (route II)
Step 2 of 2: Bifunctional protein GlmU, gene glmU (Ccon26_07090), UniProt A7ZCS8, EC 2.7.7.23, 2.3.1.157
  alpha-D-glucosamine 1-phosphate + acetyl-CoA = N-acetyl-alpha-D-glucosamine 1-phosphate + CoA + H(+) [RHEA:13725]
  N-acetyl-alpha-D-glucosamine 1-phosphate + UTP + H(+) = UDP-N-acetyl-alpha-D-glucosamine + diphosphate [RHEA:13509]
  Cofactors: Mg(2+)
  Location: Cytoplasm
  Function: Catalyzes the last two sequential reactions in the de novo biosynthetic pathway for UDP-N-acetylglucosamine (UDP-GlcNAc). The C-terminal domain catalyzes the transfer of acetyl group from acetyl coenzyme A to glucosamine-1-phosphate (GlcN-1-P) to produce N-acetylglucosamine-1-phosphate (GlcNAc-1-P), which is converted into UDP-GlcNAc by the transfer of uridine 5-monophosphate (from uridine 5-triphosphate), a reaction catalyzed by the N-terminal domain.
  Evidence for the pathway: by sequence model

Sub-pathway: UDP-N-acetyl-alpha-D-glucosamine from N-acetyl-alpha-D-glucosamine 1-phosphate
Step 1 of 1: Bifunctional protein GlmU, gene glmU (Ccon26_07090), UniProt A7ZCS8, EC 2.7.7.23, 2.3.1.157
  alpha-D-glucosamine 1-phosphate + acetyl-CoA = N-acetyl-alpha-D-glucosamine 1-phosphate + CoA + H(+) [RHEA:13725]
  N-acetyl-alpha-D-glucosamine 1-phosphate + UTP + H(+) = UDP-N-acetyl-alpha-D-glucosamine + diphosphate [RHEA:13509]
  Cofactors: Mg(2+)
  Location: Cytoplasm
  Evidence for the pathway: by sequence model
